DCAF13: pathway-derived functional interactions
Reactome functional interaction network. Organism: Homo sapiens.

- DCAF13 is acted on by [activation, catalysis] EXOSC10, EXOSC5, MTREX, XRN2.
- DCAF13 is acted on by [activation, same complex, shared input] FCF1, HEATR1, NOL11, NOL6, RPS14, RPS2, RPS6, RPS7, RPS9, RRP36, RRP7A, UTP15, UTP18, UTP4, WDR43, WDR75.
- DCAF13 is acted on by [activation] BOP1, FTSJ3, NCL, NIP7, NOL12, RBM28, RPS11, RPS13, RPS15A, RPS16, RPS23, RPS24, RPS27, RPS27L, RPS28, RPS3A, RPS5, RPS8, RRP1.
- DCAF13 is acted on by [catalysis] C1D, COPS2, COPS3, COPS4, COPS5, COPS6, COPS7A, COPS7B, COPS8, EXOSC1, EXOSC2, EXOSC3, EXOSC4, EXOSC6, EXOSC7, EXOSC8, EXOSC9, GPS1, MPHOSPH6.
- DCAF13 is functionally linked, without direction, to [same complex, shared input] CAND1, CCDC22, COMMD1, NEDD8, UBE2M.
- DCAF13 is functionally linked, without direction, to [same complex] BMS1, CUL4A, CUL4B, DDB1, DDX47, DDX49, DDX52, DHX37, EMG1, FBL, IMP3, IMP4, KRR1, MPHOSPH10, NOC4L, NOP14, NOP56, NOP58, PDCD11, PWP2, RBX1, RCL1, RRP9, SNU13, TBL3, UTP11, UTP14A, UTP20, UTP25, UTP3, UTP6, WDR3, WDR36, WDR46.